# SLAIN2
Type: protein
Organism: Homo sapiens
Identifier: Q9P270
Protein name: SLAIN motif-containing protein 2

Curated causal relations that act on it:
SMURF1 (E3 ubiquitin-protein ligase SMURF1) acts, with unknown effect, on SLAIN2 by ubiquitination.
  Evidence (PMID 20804422; in vitro): Recombinant proteins were used to profile substrate ubiquitination by the Smurf1 ubiquitin ligase on a global scale using protein microarrays. T Proteins ubiquitinated on the protein microarray were confirmed as potential substrates of the Smurf1 activity using an off chip in vitro ubiquitination assay.